Organism: Bacillus velezensis (strain DSM 23117 / BGSC 10A6 / LMG 26770 / FZB42) (Bacillus amyloliquefaciens subsp. plantarum)

Sub-pathway: sn-glycerol 3-phosphate from glycerol
Step 1 of 1: Glycerol kinase, gene glpK (RBAM_009550), UniProt A7Z2U3, EC 2.7.1.30
  glycerol + ATP = sn-glycerol 3-phosphate + ADP + H(+) [RHEA:21644]
  Regulation: Activated by phosphorylation and inhibited by fructose 1,6-bisphosphate (FBP).
  Function: Key enzyme in the regulation of glycerol uptake and metabolism. Catalyzes the phosphorylation of glycerol to yield sn-glycerol 3-phosphate.
  Evidence for the pathway: by sequence model

Pathway: glycerol degradation via glycerol kinase pathway (polyol metabolism) in Bacillus velezensis (strain DSM 23117 / BGSC 10A6 / LMG 26770 / FZB42) (Bacillus amyloliquefaciens subsp. plantarum).
